MNXR204004: reaction in the MetaNetX namespace

Reaction: 4'-hydroxydiclofenac [side 1] = 4'-hydroxydiclofenac [side 2]
Mass and charge balanced. Transport between compartments.
Compounds:
- 4'-hydroxydiclofenac (MNXM37021; chebi:59613), C14H11Cl2NO3, charge 0, SMILES O=C(O)CC1=CC=CC=C1NC1=C(Cl)C=C(O)C=C1Cl

The same reaction in each source database:
- VMH 4OH_DCFte: 4-Hydroxydiclofenac [cytosol] => 4-Hydroxydiclofenac [extracellular]
- VMH 4OH_DCFtepp: 4-Hydroxydiclofenac [cytosol] => 4-Hydroxydiclofenac [periplasm]
- VMH 4OH_DCFtex: 4-Hydroxydiclofenac [extracellular] => 4-Hydroxydiclofenac [periplasm]
